Drug: Esreboxetine succinate (USAN)
KEGG drug D09341

[Properties]
* Formula: C19H23NO3. C4H6O4
* Exact mass: 431.1944
* Mol weight: 431.48

[Efficacy]
* Pain relief, Selective noradrenaline reuptake inhibitor (NRI)

[Targets]
* SLC6A2 (NAT1)

[Pathways of the targets]
* Synaptic vesicle cycle (hsa04721)

[Class]
* Neuropsychiatric agent
* DG03085  Selective norepinephrine reuptake inhibitor (NRI)

[Classification]
* Drug groups > Neuropsychiatric agent > DG03085  Selective norepinephrine reuptake inhibitor (NRI) > DG01309  Esreboxetine
* Target-based classification of drugs > Transporters > Solute carrier family > SLC6 > SLC6A2 (NAT1)

[Comment]
* Fluoxetine derivative
* Treatment of chronic neuropathic pain
* Chemical structure group: DG01309

[Cross-references]
* CAS: 635724-55-9
* PubChem: 96026021
* LigandBox: D09341
